Pathway figure: Targeting the MAPK Pathway in Melanoma: Why some approaches succeed and other fail
Paper: Targeting the MAPK Pathway in Melanoma: Why some approaches succeed and other fail. Gajanan S Inamdar, et al. Biochem Pharmacol. ;80(5):624-637. PMC2897908, F2

Caption: Schematic representation of key targets and pharmacological agents that inhibit MAPK signaling proteins. Imitanib, dastinib and sorafenib inhibit receptor tyrosine kinases thereby preventing activation of mitogen dependent activation in the MAPK pathway. Tipifarnib, R115777, BMS-214662 and L-778123 are selective to RAS while PLX4032, RAF-265 and XL281 specifically target activated B-RAF and are at various stages of clinical development. AZD6244, U0126, PD0325901, CI-1040, XL518, AZD8330, ARRY-162 and ARRY-300 inhibit MEK 1/2 while curcumin, plumbagin and DHMEQ target IKKβand NFκB.
